SNORD32A (Homo sapiens): relations recorded in Comparative Toxicogenomics Database

SNORD32A is affected by cisplatin [PMID 27392435]; valproic acid [PMID 29154799]; versicolorin A [PMID 32106047].